Organism: Homo sapiens

Regulation collected from pathway and interaction resources:
CREB1 (Cyclic AMP-responsive element-binding protein 1) represses transcription of [this gene product] [TFactS; PMID 14973073]
ERCC2 (General transcription and DNA repair factor IIH helicase subunit XPD) regulates transcription of [this gene product] [TRRUST; PMID 12713809]
MYC (Myc proto-oncogene protein) represses transcription of [this gene product] [TFactS; PMID 11085504]
XPC (DNA repair protein complementing XP-C cells) induces transcription of [this gene product] [TRRUST; PMID 12713809]
Small molecules without a cited paper, each acts on [this gene product]: 2187, 3902, 60198 [CancerDrugsDB]

Intercellular roles and location: cell surface, cell surface enzyme, cell surface peptidase, extracellular, intracellular, plasma membrane, plasma membrane transmembrane, receptor, transmembrane, transmembrane predicted

Target: CPD
Identifier: O75976
Protein name: Carboxypeptidase D